O-1-Alk-1-enyl-2-acyl-sn-glycero-3-phosphoethanolamine
KEGG compound C04756
Also called: Phosphatidalethanolamine; Plasmenylethanolamine; Ethanolamineplasmalogen; 2-Acyl-1-(1-alkenyl)-sn-glycero-3-phosphoethanolamine; 1-Alkenyl-2-acylglycerophosphoethanolamine

Properties
  Formula: C8H14NO7PR2

Reactions
  Acyl-CoA + 1-(1-Alkenyl)-sn-glycero-3-phosphoethanolamine <=> CoA + O-1-Alk-1-enyl-2-acyl-sn-glycero-3-phosphoethanolamine (R04413, EC 2.3.1.121)
  1-Alkyl-2-acylglycerophosphoethanolamine + 2 Ferrocytochrome b5 + Oxygen + 2 H+ <=> O-1-Alk-1-enyl-2-acyl-sn-glycero-3-phosphoethanolamine + 2 Ferricytochrome b5 + 2 H2O (R04571, EC 1.14.19.77)
  O-1-Alk-1-enyl-2-acyl-sn-glycero-3-phosphoethanolamine + H2O <=> 1-(1-Alkenyl)-sn-glycero-3-phosphoethanolamine + Carboxylate (R07379, EC 3.1.1.4)
  O-1-Alk-1-enyl-2-acyl-sn-glycero-3-phosphoethanolamine + H2O <=> 1-Alkenyl-2-acylglycerol + Ethanolamine phosphate (R07381, EC 3.1.4.3)
  O-1-Alk-1-enyl-2-acyl-sn-glycero-3-phosphoethanolamine + CMP <=> 1-Alkenyl-2-acylglycerol + CDP-ethanolamine (R07384, EC 2.7.8.1)
  O-1-Alk-1-enyl-2-acyl-sn-glycero-3-phosphoethanolamine + H2O <=> 2-Acyl-1-(1-alkenyl)-sn-glycero-3-phosphate + Ethanolamine (R07385, EC 3.1.4.4)
  O-1-Alk-1-enyl-2-acyl-sn-glycero-3-phosphoethanolamine + Choline <=> Plasmenylcholine + Ethanolamine (R07386, EC 2.6.-.-)

Pathways
  Ether lipid metabolism (map00565)
  Metabolic pathways (map01100)

Classification
  Compounds with biological roles > Lipids > Phospholipids > Glycerophospholipids
  Lipids > GP  Glycerophospholipids > GP02 Glycerophosphoethanolamines > GP0203 1-(1Z-alkenyl),2-acylglycerophosphoethanolamines

Comment
  Generic compound in reaction hierarchy

Cross-references
  PubChem: 7325
